Alterations induced in the CD8+ T-cells by lung cancer
Tumor-Induced CD8+ T-Cell Dysfunction in Lung Cancer Patients. Heriberto Prado-Garcia, et al. Clin Dev Immunol. 2012;2012:741741. PMC3483679, F1

Alterations induced in the CD8+ T-cells by lung cancer. Tumor, stroma, cells, and soluble factors in the microenvironment inhibit DCs recruitment and induce the presence of immune cells with suppressor activity, such as myeloid suppressor cells and Tregs, which results in (1) blocking the differentiation program of CD8+ T-cells keeping them in a memory stage and diminishing the terminally-differentiated CD8+ T-cell subset, (2) reduced expression of cytolytic molecules granzymes and perforin, (3) reduced expression of CD3ε, altering the signaling pathway through TCR ligation, (4) PD-L1/PD-1 interaction that induces on CD8+ T-cell decreased TCR-mediated proliferation and cytokines production, (5) sensitization of CD8+ T-cell to apoptosis mediated by AICD.

Possible Homo sapiens genes, matched automatically to the figure's text: TRA, CCL22, CACNA1E, CD8A, CD8B, IDO1, IL10, TRB, TRD, TGFB3, TGFB2, PDCD1, FAS, TGFB1, TRG
